Reaction: ATP + D-Fructose 6-phosphate <-> ADP + D-Fructose 1,6-bisphosphate (SABIO-RK) (part 6 of 6)

Thermus sp.: 6-phosphofructokinase (EC 2.7.1.11). Source: Activation of Thermus phosphofructokinase by monovalent cations (PMID 157165).
  ATP + D-Fructose 6-phosphate => D-Fructose 1,6-bisphosphate + ADP; activated by NaCl; rate law Hyperbolic; pH 8.5, 25 °C; concentration(NaCl) 0.1 M, Hill coefficient(D-Fructose 6-phosphate) 1.1, specific enz. activity 0.001567 mol s^-1 g^-1, Kd(D-Fructose 6-phosphate) 0.0059 M
  D-Fructose 6-phosphate + ATP => D-Fructose 1,6-bisphosphate + ADP; activated by KCl; rate law Hill Cooperativity; pH 8.5, 25 °C; concentration(D-Fructose 6-phosphate) 0 to 0.0025 M, concentration(KCl) 0.1 M, specific enz. activity 0.001567 mol s^-1 g^-1, Kd(D-Fructose 6-phosphate) 0.0059 M, Hill coefficient(D-Fructose 6-phosphate) 2
Trachemys scripta: 6-phosphofructokinase (EC 2.7.1.11).
  D-Fructose 6-phosphate + ATP => D-Fructose 1,6-bisphosphate + ADP; pH 7, 20 °C; concentration(D-Fructose 6-phosphate) 0.0003 M, Km(ATP) 3.38e-05 ± 3.1e-06 M, concentration(ATP) 0 to 0.0005 M
  ATP + D-Fructose 6-phosphate => D-Fructose 1,6-bisphosphate + ADP; pH 7, 6 °C; concentration(D-Fructose 6-phosphate) 0.0003 M, concentration(ATP) 0 to 0.0005 M, Km(ATP) 2.3e-05 ± 4.6e-06 M
  D-Fructose 6-phosphate + ATP => ADP + D-Fructose 1,6-bisphosphate; pH 7, 20 °C; Km(ATP) 3.5e-05 ± 2.6e-06 M, concentration(D-Fructose 6-phosphate) 0.0003 M, concentration(ATP) 0 to 0.0005 M
  ATP + D-Fructose 6-phosphate => ADP + D-Fructose 1,6-bisphosphate; pH 7, 6 °C; concentration(ATP) 0 to 0.0005 M, concentration(D-Fructose 6-phosphate) 0.0003 M, Km(ATP) 2.95e-05 ± 5.7e-06 M
  D-Fructose 6-phosphate + ATP => ADP + D-Fructose 1,6-bisphosphate; rate law Hill Cooperativity; pH 7, 20 °C; Hill coefficient(D-Fructose 6-phosphate) 1.3 ± 0.2, S_half(D-Fructose 6-phosphate) 0.0001115 ± 2.79e-05 M, concentration(D-Fructose 6-phosphate) 0 to 0.0003 M, concentration(ATP) 0.0005 M
  D-Fructose 6-phosphate + ATP => ADP + D-Fructose 1,6-bisphosphate; rate law Hill Cooperativity; pH 7, 6 °C; concentration(ATP) 0.0005 M, S_half(D-Fructose 6-phosphate) 4.28e-05 ± 1.08e-05 M, concentration(D-Fructose 6-phosphate) 0 to 0.0003 M, Hill coefficient(D-Fructose 6-phosphate) 1.6 ± 0.2
  D-Fructose 6-phosphate + ATP => D-Fructose 1,6-bisphosphate + ADP; rate law Hill Cooperativity; pH 7, 20 °C; concentration(D-Fructose 6-phosphate) 0 to 0.0003 M, Hill coefficient(D-Fructose 6-phosphate) 1.3 ± 0.2, concentration(ATP) 0.0005 M, S_half(D-Fructose 6-phosphate) 0.0001065 ± 1.5e-05 M
  D-Fructose 6-phosphate + ATP => ADP + D-Fructose 1,6-bisphosphate; rate law Hill Cooperativity; pH 7, 6 °C; concentration(ATP) 0.0005 M, S_half(D-Fructose 6-phosphate) 9.53e-05 ± 1.37e-05 M, concentration(D-Fructose 6-phosphate) 0 to 0.0003 M, Hill coefficient(D-Fructose 6-phosphate) 2.1 ± 0.3
  ATP + D-Fructose 6-phosphate => D-Fructose 1,6-bisphosphate + ADP; rate law Allosteric activation; pH 7, 20 °C; concentration(D-Fructose 6-phosphate) 5e-05 M, Activation constant(Phosphate) 0.0013 ± 0.0004 M, concentration(ATP) 0.0005 M
  ATP + D-Fructose 6-phosphate => ADP + D-Fructose 1,6-bisphosphate; rate law Allosteric activation; pH 7, 6 °C; concentration(D-Fructose 6-phosphate) 5e-05 M, Activation constant(Phosphate) 0.0007 ± 0.0002 M, concentration(ATP) 0.0005 M
  ATP + D-Fructose 6-phosphate => D-Fructose 1,6-bisphosphate + ADP; rate law Allosteric activation; pH 7, 20 °C; concentration(ATP) 0.0005 M, Activation constant(Phosphate) 0.0006 ± 0.0001 M, concentration(D-Fructose 6-phosphate) 5e-05 M
  D-Fructose 6-phosphate + ATP => ADP + D-Fructose 1,6-bisphosphate; rate law Allosteric activation; pH 7, 6 °C; concentration(D-Fructose 6-phosphate) 5e-05 M, concentration(ATP) 0.0005 M, Activation constant(Phosphate) 0.0018 ± 0.0011 M
  D-Fructose 6-phosphate + ATP => ADP + D-Fructose 1,6-bisphosphate; rate law Allosteric activation; pH 7, 20 °C; concentration(ATP) 0.0005 M, concentration(D-Fructose 6-phosphate) 5e-05 M, Activation constant(AMP) 3.79e-05 ± 5.3e-06 M
  D-Fructose 6-phosphate + ATP => D-Fructose 1,6-bisphosphate + ADP; rate law Allosteric activation; pH 7, 6 °C; concentration(ATP) 0.0005 M, Activation constant(AMP) 9.1e-06 ± 1.4e-06 M, concentration(D-Fructose 6-phosphate) 5e-05 M
  ATP + D-Fructose 6-phosphate => ADP + D-Fructose 1,6-bisphosphate; rate law Allosteric activation; pH 7, 20 °C; Activation constant(AMP) 1.22e-05 ± 3.1e-06 M, concentration(ATP) 0.0005 M, concentration(D-Fructose 6-phosphate) 5e-05 M
  ATP + D-Fructose 6-phosphate => ADP + D-Fructose 1,6-bisphosphate; rate law Allosteric activation; pH 7, 6 °C; Activation constant(AMP) 1.74e-05 ± 4e-06 M, concentration(ATP) 0.0005 M, concentration(D-Fructose 6-phosphate) 5e-05 M
  ATP + D-Fructose 6-phosphate => ADP + D-Fructose 1,6-bisphosphate; rate law Allosteric activation; pH 7, 20 °C; Activation constant(D-Fructose 2,6-bisphosphate) 2.33e-08 ± 8.9e-09 M, concentration(ATP) 0.0005 M, concentration(D-Fructose 6-phosphate) 5e-05 M
  ATP + D-Fructose 6-phosphate => D-Fructose 1,6-bisphosphate + ADP; rate law Allosteric activation; pH 7, 6 °C; Activation constant(D-Fructose 2,6-bisphosphate) 1.74e-08 ± 8.5e-09 M, concentration(D-Fructose 6-phosphate) 5e-05 M, concentration(ATP) 0.0005 M
  ATP + D-Fructose 6-phosphate => D-Fructose 1,6-bisphosphate + ADP; rate law Allosteric activation; pH 7, 20 °C; concentration(ATP) 0.0005 M, concentration(D-Fructose 6-phosphate) 5e-05 M, Activation constant(D-Fructose 2,6-bisphosphate) 1.57e-08 ± 4.6e-09 M
  ATP + D-Fructose 6-phosphate => D-Fructose 1,6-bisphosphate + ADP; rate law Allosteric activation; pH 7, 6 °C; concentration(D-Fructose 6-phosphate) 5e-05 M, concentration(ATP) 0.0005 M, Activation constant(D-Fructose 2,6-bisphosphate) 2.03e-08 ± 1.37e-08 M
Trachemys scripta: 6-phosphofructokinase (EC 2.7.1.11). Source: Regulation of glycolytic enzymes during anoxia in the turtle Pseudemys scripta (PMID 2527474).
  D-Fructose 6-phosphate + ATP => D-Fructose 1,6-bisphosphate + ADP; tissue liver; rate law Hill Cooperativity; pH 7, 23 °C; Vmax 7.333e-08 ± 2e-08 katal g^-1, concentration(ATP) 0.0005 M, Hill coefficient(D-Fructose 6-phosphate) 2.5 ± 0.6, S_half(D-Fructose 6-phosphate) 0.0049 ± 0.0008 M
  D-Fructose 6-phosphate + ATP => ADP + D-Fructose 1,6-bisphosphate; tissue liver; rate law Hill Cooperativity; pH 7, 23 °C; Vmax 4.167e-08 ± 1.333e-08 katal g^-1, Hill coefficient(D-Fructose 6-phosphate) 2.6 ± 0.4, concentration(ATP) 0.0005 M, S_half(D-Fructose 6-phosphate) 0.005 ± 0.0001 M
  D-Fructose 6-phosphate + ATP => D-Fructose 1,6-bisphosphate + ADP; tissue heart; rate law Hill Cooperativity; pH 7, 23 °C; S_half(D-Fructose 6-phosphate) 0.0058 ± 0.0006 M, Hill coefficient(D-Fructose 6-phosphate) 3.2 ± 0.5, concentration(ATP) 0.0005 M, Vmax 1.617e-07 ± 2.167e-08 katal g^-1
  D-Fructose 6-phosphate + ATP => ADP + D-Fructose 1,6-bisphosphate; tissue heart; rate law Hill Cooperativity; pH 7, 23 °C; S_half(D-Fructose 6-phosphate) 0.0058 ± 0.0004 M, concentration(ATP) 0.0005 M, Vmax 2.167e-07 ± 3.5e-08 katal g^-1, Hill coefficient(D-Fructose 6-phosphate) 3.6 ± 0.6
  D-Fructose 6-phosphate + ATP => ADP + D-Fructose 1,6-bisphosphate; tissue red muscle; rate law Hill Cooperativity; pH 7, 23 °C; Hill coefficient(D-Fructose 6-phosphate) 3.5 ± 0.6, concentration(ATP) 0.0005 M, S_half(D-Fructose 6-phosphate) 0.00036 ± 1e-05 M, Vmax 1.967e-07 ± 1.667e-08 katal g^-1
  D-Fructose 6-phosphate + ATP => D-Fructose 1,6-bisphosphate + ADP; tissue red muscle; rate law Hill Cooperativity; pH 7, 23 °C; Hill coefficient(D-Fructose 6-phosphate) 3.9 ± 0.6, concentration(ATP) 0.0005 M, Vmax 2.117e-07 ± 2e-08 katal g^-1, S_half(D-Fructose 6-phosphate) 0.00031 ± 1e-05 M
  ATP + D-Fructose 6-phosphate => ADP + D-Fructose 1,6-bisphosphate; tissue white muscle; rate law Hill Cooperativity; pH 7, 23 °C; Vmax 1.7e-07 ± 2e-08 katal g^-1, concentration(ATP) 0.0005 M, S_half(D-Fructose 6-phosphate) 0.00041 ± 3e-05 M, Hill coefficient(D-Fructose 6-phosphate) 2.7 ± 0.4
  ATP + D-Fructose 6-phosphate => ADP + D-Fructose 1,6-bisphosphate; tissue white muscle; rate law Hill Cooperativity; pH 7, 23 °C; S_half(D-Fructose 6-phosphate) 0.002 ± 0.00037 M, concentration(ATP) 0.0005 M, Hill coefficient(D-Fructose 6-phosphate) 1.6 ± 0.2, Vmax 1.167e-07 ± 2.333e-08 katal g^-1
  D-Fructose 6-phosphate + ATP => D-Fructose 1,6-bisphosphate + ADP; tissue liver; IC50(ATP) 0.00233 ± 0.00043 M, concentration(D-Fructose 6-phosphate) 0.008 M
  D-Fructose 6-phosphate + ATP => ADP + D-Fructose 1,6-bisphosphate; tissue liver; IC50(ATP) 0.00198 ± 0.00066 M, concentration(D-Fructose 6-phosphate) 0.008 M
  D-Fructose 6-phosphate + ATP => ADP + D-Fructose 1,6-bisphosphate; tissue heart; IC50(ATP) 0.00255 ± 0.00038 M, concentration(D-Fructose 6-phosphate) 0.01 M
  D-Fructose 6-phosphate + ATP => D-Fructose 1,6-bisphosphate + ADP; tissue heart; concentration(D-Fructose 6-phosphate) 0.01 M, IC50(ATP) 0.00319 ± 0.00063 M
  ATP + D-Fructose 6-phosphate => ADP + D-Fructose 1,6-bisphosphate; tissue red muscle; concentration(D-Fructose 6-phosphate) 0.001 M, IC50(ATP) 0.00279 ± 0.00034 M
  D-Fructose 6-phosphate + ATP => ADP + D-Fructose 1,6-bisphosphate; tissue red muscle; concentration(D-Fructose 6-phosphate) 0.001 M, IC50(ATP) 0.00297 ± 0.00021 M
  ATP + D-Fructose 6-phosphate => ADP + D-Fructose 1,6-bisphosphate; tissue liver; S_half(ATP) 3.38e-05 ± 4.1e-06 M, Vmax 7.333e-08 ± 2e-08 katal g^-1, concentration(D-Fructose 6-phosphate) 0.008 M
  D-Fructose 6-phosphate + ATP => D-Fructose 1,6-bisphosphate + ADP; tissue liver; S_half(ATP) 4.98e-05 ± 8.6e-06 M, Vmax 4.167e-08 ± 1.333e-08 katal g^-1, concentration(D-Fructose 6-phosphate) 0.008 M
  D-Fructose 6-phosphate + ATP => ADP + D-Fructose 1,6-bisphosphate; tissue heart; concentration(D-Fructose 6-phosphate) 0.01 M, S_half(ATP) 1.88e-05 ± 4.9e-06 M, Vmax 1.617e-07 ± 2.167e-08 katal g^-1
  ATP + D-Fructose 6-phosphate => ADP + D-Fructose 1,6-bisphosphate; tissue heart; S_half(ATP) 3.12e-05 ± 5.7e-06 M, concentration(D-Fructose 6-phosphate) 0.01 M, Vmax 2.167e-07 ± 3.5e-08 katal g^-1
  ATP + D-Fructose 6-phosphate => D-Fructose 1,6-bisphosphate + ADP; tissue red muscle; Vmax 1.967e-07 ± 1.667e-08 katal g^-1, S_half(ATP) 5.1e-05 ± 9e-06 M, concentration(D-Fructose 6-phosphate) 0.001 M
  D-Fructose 6-phosphate + ATP => D-Fructose 1,6-bisphosphate + ADP; tissue red muscle; Vmax 2.117e-07 ± 2e-08 katal g^-1, S_half(ATP) 7.78e-05 ± 1.3e-05 M, concentration(D-Fructose 6-phosphate) 0.001 M
  D-Fructose 6-phosphate + ATP => D-Fructose 1,6-bisphosphate + ADP; tissue white muscle; S_half(ATP) 5.91e-05 ± 8.1e-06 M, concentration(D-Fructose 6-phosphate) 0.005 M, Vmax 1.7e-07 ± 2e-08 katal g^-1
  ATP + D-Fructose 6-phosphate => D-Fructose 1,6-bisphosphate + ADP; tissue white muscle; S_half(ATP) 9.5e-05 ± 2.31e-05 M, concentration(D-Fructose 6-phosphate) 0.005 M, Vmax 1.167e-07 ± 2.333e-08 katal g^-1
  D-Fructose 6-phosphate + ATP => D-Fructose 1,6-bisphosphate + ADP; tissue liver; inhibited by Citrate; concentration(ATP) 0.0005 M, IC50(Citrate) 0.00215 ± 0.00034 M, concentration(D-Fructose 6-phosphate) 0.008 M
  ATP + D-Fructose 6-phosphate => D-Fructose 1,6-bisphosphate + ADP; tissue liver; inhibited by Citrate; IC50(Citrate) 0.00073 ± 3e-05 M, concentration(ATP) 0.0005 M, concentration(D-Fructose 6-phosphate) 0.008 M
  ATP + D-Fructose 6-phosphate => ADP + D-Fructose 1,6-bisphosphate; tissue heart; inhibited by Citrate; IC50(Citrate) 0.00113 ± 0.00023 M, concentration(ATP) 0.0005 M, concentration(D-Fructose 6-phosphate) 0.01 M
  ATP + D-Fructose 6-phosphate => ADP + D-Fructose 1,6-bisphosphate; tissue heart; inhibited by Citrate; concentration(ATP) 0.0005 M, concentration(D-Fructose 6-phosphate) 0.01 M, IC50(Citrate) 0.00065 ± 9e-05 M
  D-Fructose 6-phosphate + ATP => ADP + D-Fructose 1,6-bisphosphate; tissue red muscle; inhibited by Citrate; concentration(D-Fructose 6-phosphate) 0.001 M, IC50(Citrate) 6e-05 ± 1e-05 M, concentration(ATP) 0.0005 M
  D-Fructose 6-phosphate + ATP => ADP + D-Fructose 1,6-bisphosphate; tissue red muscle; inhibited by Citrate; concentration(D-Fructose 6-phosphate) 0.001 M, concentration(ATP) 0.0005 M, IC50(Citrate) 8e-05 ± 1e-05 M
  D-Fructose 6-phosphate + ATP => ADP + D-Fructose 1,6-bisphosphate; tissue white muscle; inhibited by Citrate; IC50(Citrate) 0.00021 ± 2e-05 M, concentration(ATP) 0.0005 M, concentration(D-Fructose 6-phosphate) 0.005 M
  ATP + D-Fructose 6-phosphate => ADP + D-Fructose 1,6-bisphosphate; tissue white muscle; inhibited by Citrate; concentration(ATP) 0.0005 M, concentration(D-Fructose 6-phosphate) 0.005 M, IC50(Citrate) 0.00023 ± 3e-05 M
  D-Fructose 6-phosphate + ATP => ADP + D-Fructose 1,6-bisphosphate; tissue liver; activated by Potassium phosphate; concentration(ATP) 0.0005 M, concentration(D-Fructose 6-phosphate) 0.002 M, S_half(Potassium phosphate) 0.00016 ± 4e-05 M
  ATP + D-Fructose 6-phosphate => D-Fructose 1,6-bisphosphate + ADP; tissue liver; activated by Potassium phosphate; S_half(Potassium phosphate) 0.00016 ± 3e-05 M, concentration(ATP) 0.0005 M, concentration(D-Fructose 6-phosphate) 0.002 M
  D-Fructose 6-phosphate + ATP => ADP + D-Fructose 1,6-bisphosphate; tissue heart; activated by Potassium phosphate; concentration(ATP) 0.0005 M, S_half(Potassium phosphate) 4.8e-05 ± 8e-06 M, concentration(D-Fructose 6-phosphate) 0.002 M
  ATP + D-Fructose 6-phosphate => D-Fructose 1,6-bisphosphate + ADP; tissue heart; activated by Potassium phosphate; concentration(ATP) 0.0005 M, concentration(D-Fructose 6-phosphate) 0.002 M, S_half(Potassium phosphate) 5.1e-05 ± 1.2e-05 M
  D-Fructose 6-phosphate + ATP => ADP + D-Fructose 1,6-bisphosphate; tissue red muscle; activated by Potassium phosphate; concentration(ATP) 0.0005 M, concentration(D-Fructose 6-phosphate) 0.00016 M, S_half(Potassium phosphate) 0.000121 ± 3.9e-05 M
  D-Fructose 6-phosphate + ATP => D-Fructose 1,6-bisphosphate + ADP; tissue red muscle; activated by Potassium phosphate; concentration(D-Fructose 6-phosphate) 0.00016 M, concentration(ATP) 0.0005 M, S_half(Potassium phosphate) 0.000142 ± 2.4e-05 M
  ATP + D-Fructose 6-phosphate => ADP + D-Fructose 1,6-bisphosphate; tissue white muscle; activated by Potassium phosphate; S_half(Potassium phosphate) 0.000157 ± 1.9e-05 M, concentration(ATP) 0.0005 M, concentration(D-Fructose 6-phosphate) 0.001 M
  ATP + D-Fructose 6-phosphate => ADP + D-Fructose 1,6-bisphosphate; tissue white muscle; activated by Potassium phosphate; concentration(ATP) 0.0005 M, concentration(D-Fructose 6-phosphate) 0.001 M, S_half(Potassium phosphate) 0.000583 ± 4.2e-05 M
  ATP + D-Fructose 6-phosphate => D-Fructose 1,6-bisphosphate + ADP; tissue liver; activated by AMP; concentration(ATP) 0.0005 M, S_half(AMP) 4.2e-05 ± 6.5e-06 M, concentration(D-Fructose 6-phosphate) 0.002 M
  D-Fructose 6-phosphate + ATP => D-Fructose 1,6-bisphosphate + ADP; tissue liver; activated by AMP; S_half(AMP) 3.96e-05 ± 4.5e-06 M, concentration(ATP) 0.0005 M, concentration(D-Fructose 6-phosphate) 0.002 M
  ATP + D-Fructose 6-phosphate => D-Fructose 1,6-bisphosphate + ADP; tissue heart; activated by AMP; concentration(ATP) 0.0005 M, concentration(D-Fructose 6-phosphate) 0.002 M, S_half(AMP) 6.78e-05 ± 9.3e-06 M
  ATP + D-Fructose 6-phosphate => ADP + D-Fructose 1,6-bisphosphate; tissue heart; activated by AMP; concentration(ATP) 0.0005 M, S_half(AMP) 6.28e-05 ± 7.1e-06 M, concentration(D-Fructose 6-phosphate) 0.002 M
  ATP + D-Fructose 6-phosphate => D-Fructose 1,6-bisphosphate + ADP; tissue red muscle; activated by AMP; S_half(AMP) 1.21e-05 ± 4.3e-06 M, concentration(ATP) 0.0005 M, concentration(D-Fructose 6-phosphate) 0.00016 M
  ATP + D-Fructose 6-phosphate => D-Fructose 1,6-bisphosphate + ADP; tissue red muscle; activated by AMP; concentration(D-Fructose 6-phosphate) 0.00016 M, concentration(ATP) 0.0005 M, S_half(AMP) 1.15e-05 ± 2.9e-06 M
  D-Fructose 6-phosphate + ATP => D-Fructose 1,6-bisphosphate + ADP; tissue white muscle; activated by AMP; concentration(D-Fructose 6-phosphate) 0.001 M, S_half(AMP) 2.25e-05 ± 4.5e-06 M, concentration(ATP) 0.0005 M
  D-Fructose 6-phosphate + ATP => ADP + D-Fructose 1,6-bisphosphate; tissue white muscle; activated by AMP; concentration(D-Fructose 6-phosphate) 0.001 M, S_half(AMP) 2.59e-05 ± 3.7e-06 M, concentration(ATP) 0.0005 M
  ATP + D-Fructose 6-phosphate => D-Fructose 1,6-bisphosphate + ADP; tissue liver; activated by Fructose 2,6-bisphosphate; S_half(Fructose 2,6-bisphosphate) 1.4e-07 ± 5e-08 M, concentration(D-Fructose 6-phosphate) 0.002 M, concentration(ATP) 0.0005 M
  ATP + D-Fructose 6-phosphate => ADP + D-Fructose 1,6-bisphosphate; tissue liver; activated by Fructose 2,6-bisphosphate; S_half(Fructose 2,6-bisphosphate) 1.8e-07 ± 5e-08 M, concentration(ATP) 0.0005 M, concentration(D-Fructose 6-phosphate) 0.002 M
  ATP + D-Fructose 6-phosphate => D-Fructose 1,6-bisphosphate + ADP; tissue heart; activated by Fructose 2,6-bisphosphate; concentration(ATP) 0.0005 M, S_half(Fructose 2,6-bisphosphate) 8e-07 ± 1.6e-07 M, concentration(D-Fructose 6-phosphate) 0.002 M
  ATP + D-Fructose 6-phosphate => ADP + D-Fructose 1,6-bisphosphate; tissue heart; activated by Fructose 2,6-bisphosphate; concentration(D-Fructose 6-phosphate) 0.002 M, concentration(ATP) 0.0005 M, S_half(Fructose 2,6-bisphosphate) 9.8e-07 ± 9e-08 M
  ATP + D-Fructose 6-phosphate => D-Fructose 1,6-bisphosphate + ADP; tissue red muscle; activated by Fructose 2,6-bisphosphate; concentration(D-Fructose 6-phosphate) 0.00016 M, concentration(ATP) 0.0005 M, S_half(Fructose 2,6-bisphosphate) 2.6e-07 ± 6e-08 M
  D-Fructose 6-phosphate + ATP => ADP + D-Fructose 1,6-bisphosphate; tissue red muscle; activated by Fructose 2,6-bisphosphate; concentration(D-Fructose 6-phosphate) 0.00016 M, S_half(Fructose 2,6-bisphosphate) 3.1e-07 ± 8e-08 M, concentration(ATP) 0.0005 M
  D-Fructose 6-phosphate + ATP => D-Fructose 1,6-bisphosphate + ADP; tissue white muscle; activated by Fructose 2,6-bisphosphate; concentration(ATP) 0.0005 M, S_half(Fructose 2,6-bisphosphate) 1.03e-06 ± 2.4e-07 M, concentration(D-Fructose 6-phosphate) 0.001 M
  ATP + D-Fructose 6-phosphate => ADP + D-Fructose 1,6-bisphosphate; tissue white muscle; activated by Fructose 2,6-bisphosphate; concentration(ATP) 0.0005 M, concentration(D-Fructose 6-phosphate) 0.001 M, S_half(Fructose 2,6-bisphosphate) 8.6e-07 ± 9e-08 M
Trypanosoma brucei brucei: 6-phosphofructokinase (EC 2.7.1.11).
  D-Fructose 6-phosphate + ATP => ADP + D-Fructose 1,6-bisphosphate; rate law Hill Cooperativity; pH 6.7, 37 °C; S_half(D-Fructose 6-phosphate) 0.00082 M, Hill coefficient(D-Fructose 6-phosphate) 1.2, concentration(unknown compound) 0.0001 mg/ml, Vmax 0.00445 mol s^-1 g^-1
  ATP + D-Fructose 6-phosphate => D-Fructose 1,6-bisphosphate + ADP; rate law Hill Cooperativity; pH 6.7, 37 °C; Hill coefficient(D-Fructose 6-phosphate) 1.3, S_half(D-Fructose 6-phosphate) 0.001 M, Vmax 0.00445 mol s^-1 g^-1, concentration(unknown compound) 1e-05 mg/ml
  ATP + D-Fructose 6-phosphate => D-Fructose 1,6-bisphosphate + ADP; rate law Hill Cooperativity; pH 6.7, 37 °C; S_half(D-Fructose 6-phosphate) 0.00126 M, concentration(unknown compound) 5e-06 mg/ml, Vmax 0.00445 mol s^-1 g^-1, Hill coefficient(D-Fructose 6-phosphate) 1.3
  ATP + D-Fructose 6-phosphate => ADP + D-Fructose 1,6-bisphosphate; rate law Hill Cooperativity; pH 6.7, 37 °C; concentration(unknown compound) 2e-06 mg/ml, Vmax 0.00445 mol s^-1 g^-1, Hill coefficient(D-Fructose 6-phosphate) 1.4, S_half(D-Fructose 6-phosphate) 0.00191 M
  D-Fructose 6-phosphate + ATP => D-Fructose 1,6-bisphosphate + ADP; rate law Michaelis-Menten; pH 6.7, 37 °C; concentration(D-Fructose 6-phosphate) 0.00025 M, concentration(ATP) 0 to 0.001 M, Km(ATP) 1.3e-05 M
  ATP + D-Fructose 6-phosphate => ADP + D-Fructose 1,6-bisphosphate; rate law Michaelis-Menten; pH 6.7, 37 °C; Km(ATP) 1.65e-05 M, concentration(ATP) 0 to 0.001 M, concentration(D-Fructose 6-phosphate) 0.0004 M
  D-Fructose 6-phosphate + ATP => ADP + D-Fructose 1,6-bisphosphate; rate law Michaelis-Menten; pH 6.7, 37 °C; concentration(D-Fructose 6-phosphate) 0.002 M, concentration(ATP) 0 to 0.001 M, Km(ATP) 2.62e-05 M
Trypanosoma brucei brucei: 6-phosphofructokinase (EC 2.7.1.11), pfk (O15648). Source: Purification and regulatory properties of phosphofructokinase from Trypanosoma (Trypanozoon) brucei brucei (PMID 3158309).
  D-Fructose 6-phosphate + ATP => ADP + D-Fructose 1,6-bisphosphate; rate law Michaelis-Menten; pH 6.7, 37 °C; Km(ATP) 2.25e-05 M, concentration(D-Fructose 6-phosphate) 0.00075 M, concentration(ATP) 0 to 0.001 M
Trypanosoma cruzi: 6-phosphofructokinase (EC 2.7.1.11), pfk (Q4E657). Source: Involvement of a divalent cation in the binding of fructose 6-phosphate to Trypanosoma cruzi phosphofructokinase: kinetic and magnetic resonance studies (PMID 2138869).
  ATP + D-Fructose 6-phosphate => D-Fructose 1,6-bisphosphate + ADP; tissue epimastigote; activated by Mg2+; rate law Sequential Bi Bi; pH 7.5, 23 °C; Km(ATP) 2.5e-05 ± 3e-06 M, Km(D-Fructose 6-phosphate) 0.0057 ± 0.0007 M, concentration(D-Fructose 6-phosphate) 0 to 0.01 M, Vmax 0.00012 ± 6.667e-06 mol s^-1 g^-1, concentration(ATP) 0 to 0.0005 M
  D-Fructose 6-phosphate + ATP => D-Fructose 1,6-bisphosphate + ADP; tissue epimastigote; activated by Mn2+; rate law Sequential Bi Bi; pH 7.5, 23 °C; concentration(Mn2+) 0 M, Km(ATP) 2.2e-05 ± 3e-06 M, concentration(D-Fructose 6-phosphate) 0 to 0.01 M, Km(D-Fructose 6-phosphate) 0.0057 ± 0.0007 M, Vmax 0.0001317 ± 8.333e-06 mol s^-1 g^-1, concentration(ATP) 0 to 0.0005 M
  ATP + D-Fructose 6-phosphate => D-Fructose 1,6-bisphosphate + ADP; tissue epimastigote; activated by Mn2+; rate law Michaelis-Menten; pH 7.5, 23 °C; Vmax 0.0001317 ± 8.333e-06 mol s^-1 g^-1, concentration(Mn2+) 0.003 M, concentration(D-Fructose 6-phosphate) 0.003 M, Km(ATP) 2.2e-05 ± 3e-06 M, concentration(ATP) 0 to 0.0005 M
  ATP + D-Fructose 6-phosphate => ADP + D-Fructose 1,6-bisphosphate; tissue epimastigote; activated by Mn2+; rate law Michaelis-Menten; pH 7.5, 23 °C; Vmax 0.0001317 ± 8.333e-06 mol s^-1 g^-1, concentration(D-Fructose 6-phosphate) 0 to 0.006 M, concentration(ATP) 0.0005 M, Km(D-Fructose 6-phosphate) 0.0011 ± 0.0001 M, concentration(Mn2+) 0.003 M
  D-Fructose 6-phosphate + ATP => ADP + D-Fructose 1,6-bisphosphate; tissue epimastigote; activated by Mn2+; rate law Michaelis-Menten; pH 7.5, 23 °C; Vmax 0.0001317 ± 8.333e-06 mol s^-1 g^-1, concentration(ATP) 0.0002 M, concentration(D-Fructose 6-phosphate) 0 to 0.01 M, concentration(Mn2+) 0 to 0.0004 M, Km(Mn2+) 9e-06 to 3e-05 ± 2e-06 M
  ATP + D-Fructose 6-phosphate => ADP + D-Fructose 1,6-bisphosphate; tissue epimastigote; activated by Mn2+; rate law Sequential Bi Bi; pH 7.5, 23 °C; Km(ATP) 2.2e-05 ± 3e-06 M, concentration(ATP) 0 to 0.0005 M, Km(D-Fructose 6-phosphate) 0.0011 ± 0.0001 M, concentration(Mn2+) 0.003 M, Vmax 0.0001317 ± 8.333e-06 mol s^-1 g^-1, concentration(D-Fructose 6-phosphate) 0 to 0.01 M
Trypanosoma cruzi: 6-phosphofructokinase (EC 2.7.1.11), pfk (Q4E657). Source: Regulation of energy metabolism in Trypanosoma (Schizotrypanum) cruzi epimastigotes. I. Hexokinase and phosphofructokinase (PMID 6235452).
  D-Fructose 6-phosphate + ATP => D-Fructose 1,6-bisphosphate + ADP; tissue epimastigote; rate law Michaelis-Menten; pH 7.4, 25 °C; concentration(D-Fructose 6-phosphate) 5e-05 to 0.001 M, concentration(unknown compound) 0.04 to 0.1 mg/ml, Vmax 6.667e-06 mol s^-1 g^-1, Km(D-Fructose 6-phosphate) 0.00131 M, concentration(ATP) 0.001 M
  ATP + D-Fructose 6-phosphate => D-Fructose 1,6-bisphosphate + ADP; tissue epimastigote; rate law Michaelis-Menten; pH 7.4, 25 °C; concentration(ATP) 0 to 0.001 M, Km(ATP) 4e-05 M, concentration(unknown compound) 0.04 to 0.1 mg/ml, concentration(D-Fructose 6-phosphate) 0.001 M
  D-Fructose 6-phosphate + ATP => D-Fructose 1,6-bisphosphate + ADP; tissue epimastigote; activated by AMP; pH 7.4, 25 °C; concentration(unknown compound) 0.04 to 0.1 mg/ml, concentration(D-Fructose 6-phosphate) 0.00025 to 0.005 M, Km(AMP) 0.00021 M, concentration(AMP) 0.0005 M, concentration(ATP) 0.001 M
Ustilago maydis: 6-phosphofructokinase (EC 2.7.1.11), UMAG_02512 (A0A0D1DZW1). Source: Glycolysis in Ustilago maydis (PMID 18803552).
  ATP + D-Fructose 6-phosphate => ADP + D-Fructose 1,6-bisphosphate; concentration(D-Fructose 6-phosphate) 0.001 to 0.02 M, Vmax 1.5e-05 ± 1.667e-06 mol s^-1 g^-1, concentration(ATP) 0.001 to 0.003 M
  ATP + D-Fructose 6-phosphate => D-Fructose 1,6-bisphosphate + ADP; concentration(D-Fructose 6-phosphate) 0.001 to 0.02 M, concentration(ATP) 0.001 to 0.003 M, Vmax 8.333e-07 ± 1.667e-07 mol s^-1 g^-1, Vmax 1.667e-06 ± 5e-07 mol s^-1 g^-1
Zapus hudsonius: 6-phosphofructokinase (EC 2.7.1.11). Source: Regulation of liver metabolism by enzyme phosphorylation during mammalian hibernation (PMID 2948958).
  D-Fructose 6-phosphate + ATP => ADP + D-Fructose 1,6-bisphosphate; tissue liver; pH 7, 23 °C; Vmax 4.133e-08 ± 3.333e-09 katal g^-1, Hill coefficient(D-Fructose 6-phosphate) 1.09 ± 0.12, S_half(D-Fructose 6-phosphate) 0.00395 ± 0.00022 M, concentration(D-Fructose 6-phosphate) 0.01 M, concentration(ATP) 0.0005 M
  D-Fructose 6-phosphate + ATP => D-Fructose 1,6-bisphosphate + ADP; tissue liver; activated by Fructose 2,6-bisphosphate, AMP; pH 7, 23 °C; Activation constant(Fructose 2,6-bisphosphate) 3.5e-07 ± 5e-08 M, Activation constant(AMP) 5e-05 ± 1e-05 M, concentration(ATP) 0.0005 M, concentration(D-Fructose 6-phosphate) 0.0004 M
  ATP + D-Fructose 6-phosphate => ADP + D-Fructose 1,6-bisphosphate; tissue liver; inhibited by ATP, Citrate; concentration(D-Fructose 6-phosphate) 0.0008 M, IC50(Citrate) 0.00313 ± 0.00056 M, IC50(ATP) 0.00284 ± 0.00045 M
  ATP + D-Fructose 6-phosphate => D-Fructose 1,6-bisphosphate + ADP; tissue liver; activated by Fructose 2,6-bisphosphate, AMP; pH 7, 23 °C; concentration(D-Fructose 6-phosphate) 0.0004 M, Activation constant(Fructose 2,6-bisphosphate) 1.4e-07 ± 2e-08 M, concentration(ATP) 0.0005 M, Activation constant(AMP) 0.00048 ± 6e-05 M
  D-Fructose 6-phosphate + ATP => D-Fructose 1,6-bisphosphate + ADP; tissue liver; inhibited by ATP, Citrate; concentration(D-Fructose 6-phosphate) 0.0008 M, IC50(Citrate) 0.0117 ± 0.00253 M, IC50(ATP) 0.0114 ± 0.00212 M
  D-Fructose 6-phosphate + ATP => ADP + D-Fructose 1,6-bisphosphate; tissue liver; activated by Fructose 2,6-bisphosphate, AMP; pH 7, 23 °C; Activation constant(AMP) 0.00019 ± 3e-05 M, Activation constant(Fructose 2,6-bisphosphate) 1.3e-07 ± 5e-08 M, concentration(ATP) 0.0005 M, concentration(D-Fructose 6-phosphate) 0.0004 M
  ATP + D-Fructose 6-phosphate => D-Fructose 1,6-bisphosphate + ADP; tissue liver; inhibited by ATP, Citrate; IC50(Citrate) 0.0028 ± 0.00131 M, IC50(ATP) 0.0032 ± 0.00072 M, concentration(D-Fructose 6-phosphate) 0.0008 M
  D-Fructose 6-phosphate + ATP => D-Fructose 1,6-bisphosphate + ADP; tissue liver; pH 7, 23 °C; concentration(ATP) 0.0005 M, Vmax 4.317e-08 ± 1.367e-08 katal g^-1, concentration(D-Fructose 6-phosphate) 0.01 M, S_half(D-Fructose 6-phosphate) 0.00373 ± 0.00014 M, Hill coefficient(D-Fructose 6-phosphate) 0.94 ± 0.06